AMPK and cell proliferation – AMPK as a therapeutic target for atherosclerosis and cancer
AMPK and cell proliferation – AMPK as a therapeutic target for atherosclerosis and cancer. Hiroyuki Motoshima, et al. J Physiol. 2006 Jul 1;574(Pt 1):63-71. PMC1817805, Figure 1

Grow stimulation elicits activation of Akt and ERK, resulting in cell proliferation by activating both CDKs to progress cell cycle and mTOR pathway to promote protein synthesis essential for cell growth and proliferation (through pathways indicated by dashed arrows). AMPK activation overcomes the growth-stimulatory signalling via activation of p53–p21 axis as well as inhibition of mTOR signalling, resulting in suppression of cell proliferation.
